L-isoleucine biosynthesis in Escherichia coli O157:H7

Class: Amino-acid biosynthesis

Sub-pathway: L-isoleucine from 2-oxobutanoate
Step 1 of 4: Acetolactate synthase isozyme 1 small subunit, gene ilvN (Z5164), UniProt P0ADG0, EC 2.2.1.6
  2 pyruvate + H(+) = (2S)-2-acetolactate + CO2 [RHEA:25249]
Step 2 of 4: Ketol-acid reductoisomerase (NADP(+)), gene ilvC (Z5285), UniProt P58256, EC 1.1.1.86
  (2R)-2,3-dihydroxy-3-methylbutanoate + NADP(+) = (2S)-2-acetolactate + NADPH + H(+) [RHEA:22068]
  (2R,3R)-2,3-dihydroxy-3-methylpentanoate + NADP(+) = (S)-2-ethyl-2-hydroxy-3-oxobutanoate + NADPH + H(+) [RHEA:13493]
  Cofactors: Mg(2+)
  Evidence for the pathway: by sequence model
Step 3 of 4: Dihydroxy-acid dehydratase, gene ilvD (Z5282), UniProt Q8XAV1, EC 4.2.1.9
  (2R)-2,3-dihydroxy-3-methylbutanoate => 3-methyl-2-oxobutanoate + H2O [RHEA:24809]
  (2R,3R)-2,3-dihydroxy-3-methylpentanoate => (S)-3-methyl-2-oxopentanoate + H2O [RHEA:27694]
  Cofactors: [2Fe-2S] cluster, Mg(2+)
  Evidence for the pathway: by sequence model
Step 4 of 4: Branched-chain-amino-acid aminotransferase, gene ilvE (Z5281), UniProt P0AB82, EC 2.6.1.42
  L-leucine + 2-oxoglutarate = 4-methyl-2-oxopentanoate + L-glutamate [RHEA:18321]
  L-isoleucine + 2-oxoglutarate = (S)-3-methyl-2-oxopentanoate + L-glutamate [RHEA:24801]
  L-valine + 2-oxoglutarate = 3-methyl-2-oxobutanoate + L-glutamate [RHEA:24813]
  Cofactors: pyridoxal 5'-phosphate
